Reactions with no subsystem in Clostridioides difficile 630
Subsystem of iCN900, a genome-scale metabolic model of Clostridioides difficile 630. It holds 55 reactions and 59 genes.

- ATP + L-Serine + TRNA(SeCys) -> AMP + Diphosphate + L-Seryl-tRNA(Sec) in the cytosol. Seryl-tRNA synthetase (selenocystein) (EC 6.1.1.11), encoded by serS1 [CD630_00140].
- ATP + L-Glutamine + TRNA(Gln) -> AMP + L-Glutaminyl-tRNA(Gln) + Diphosphate in the cytosol. Glutaminyl-tRNA synthetase (EC 6.1.1.18), encoded by gltX [CD630_00510] and glnS [CD630_20590].
- ATP + L-Threonine + TRNA(Thr) -> AMP + Diphosphate + L-Threonyl-tRNA(Thr) in the cytosol. Threonyl-tRNA synthetase (EC 6.1.1.3), encoded by thrS [CD630_05740].
- L-Alanine + ATP + TRNA(Ala) -> L-Alanyl-tRNA(Ala) + AMP + Diphosphate in the cytosol. Alanyl-tRNA synthetase (EC 6.1.1.7), encoded by alaS [CD630_12820].
- ATP + TRNA(Tyr) + L-Tyrosine -> AMP + Diphosphate + L-Tyrosyl-tRNA(Tyr) in the cytosol. Tyrosyl-tRNA synthetase (EC 6.1.1.1), encoded by tyrS [CD630_15210].
- L-Asparagine + ATP + TRNA Asn -> AMP + L-Asparaginyl-tRNA(Asn) + Diphosphate in the cytosol. Asparaginyl-tRNA synthetase (EC 6.1.1.22), encoded by asnC [CD630_22450].
- ATP + Glycine + TRNA(Gly) -> AMP + Glycyl-tRNA(Gly) + Diphosphate in the cytosol. Glycyl-tRNA synthetase (EC 6.1.1.14), encoded by glyS [CD630_24320] and glyQ [CD630_24330].
- ATP + L-Leucine + TRNA(Leu) -> AMP + L-Leucyl-tRNA(Leu) + Diphosphate in the cytosol. Leucyl-tRNA synthetase (EC 6.1.1.4), encoded by leuS [CD630_25210].
- ATP + TRNA(Trp) + L-Tryptophan -> AMP + Diphosphate + L-Tryptophanyl-tRNA(Trp) in the cytosol. Tryptophanyl-tRNA synthetase (EC 6.1.1.2), encoded by trpS [CD630_26100].
- ATP + TRNA(Val) + L-Valine -> AMP + Diphosphate + L-Valyl-tRNA(Val) in the cytosol. Valyl-tRNA synthetase (EC 6.1.1.9), encoded by valS [CD630_32560].
- ATP + L-Serine + TRNA(Ser) -> AMP + Diphosphate + L-Seryl-tRNA(Ser) in the cytosol. Seryl-tRNA synthetase (EC 6.1.1.11), encoded by serS1 [CD630_00140].
- ATP + L-Phenylalanine + TRNA(Phe) -> AMP + L-Phenylalanyl-tRNA(Phe) + Diphosphate in the cytosol. Phenylalanyl-tRNA synthetase (EC 6.1.1.20), encoded by pheS [CD630_06990].
- ADPglucose -> ADP + Glycogen + H+ in the cytosol. Glycogen synthase (ADPGlc) (EC 2.4.1.21), encoded by glgA [CD630_08840].
- Glycogen + Phosphate -> D-Glucose 1-phosphate in the cytosol. Glycogen phosphorylase, encoded by glgP [CD630_08850].
- Glycogen -> Branching glycogen in the cytosol. 1,4-alpha-glucan branching enzyme (glycogen -> bglycogen) (EC 2.4.1.18), encoded by glgB [CD630_25260].
- 1-Pyrroline-5-carboxylate + 2 H+ + NADPH -> NADP+ + L-Proline in the cytosol. Pyrroline-5-carboxylate reductase (EC 1.5.1.2), encoded by proC [CD630_14950] or proC1 [CD630_32810].
- ATP + L-Proline + TRNA(Pro) -> AMP + Diphosphate + L-Prolyl-tRNA(Pro) in the cytosol. Prolyl-tRNA synthetase (EC 6.1.1.15), encoded by proS [CD630_00490] and proS1 [CD630_00500].
- 2 H+ + 2 Superoxide anion -> Hydrogen peroxide + O2 in the cytosol. Superoxide dismutase (EC 1.15.1.1), encoded by sodA [CD630_16310].
- Adenine + H2O + H+ -> Hypoxanthine + Ammonium in the cytosol. Adenine deaminase (EC 3.5.4.2), encoded by ade [CD630_18200].
- ATP [cytosol] + Copper [extracellular space] + H2O [cytosol] -> ADP [cytosol] + Copper [cytosol] + H+ [cytosol] + Phosphate [cytosol]. Copper transport via ABC system (EC 3.6.3.4), encoded by CD630_21150.
- Undecaprenyl phosphate + UDP-N-acetylmuramoyl-L-alanyl-D-glutamyl-meso-2,6-diaminopimeloyl-D-alanyl-D-alanine -> Undecaprenyl-diphospho-N-acetylmuramoyl-L-alanyl-D-glutamyl-meso-2,6-diaminopimeloyl-D-alanyl-D-alanine + UMP in the cytosol. Phospho-N-acetylmuramoyl-pentapeptide-transferase (meso-2,6-diaminopimelate) (EC 2.7.8.13), encoded by mraY [CD630_26540].
- H2O + 2 NAD+ + UDPglucose -> 3 H+ + 2 NADH + UDP-D-glucuronate in the cytosol. UDPglucose 6-dehydrogenase (EC 1.1.1.22), encoded by rkpK [CD630_27710].
- S-Adenosyl-L-methionine + Cytosine -> 5-Methylcytosine + S-Adenosyl-L-homocysteine + H+ in the cytosol. Cytosine 5 methyltransferase (EC 2.1.1.37), encoded by CD630_31470 or CD630_09270.
- ATP [cytosol] + Iron (Fe3+) [extracellular space] + H2O [cytosol] -> ADP [cytosol] + Iron (Fe3+) [cytosol] + H+ [cytosol] + Phosphate [cytosol]. Iron (III) transport via ABC system (EC 3.6.3.30), encoded by CD630_35270 and CD630_35300.
- L Methionine S oxide + Reduced thioredoxin -> H2O + L-Methionine + Oxidized thioredoxin in the cytosol. L methionine S oxide reductase  trdrd (EC 1.8.4.14, 1.8.4.13), encoded by msrAB [CD630_21660].
- ATP + L-Methionine + TRNA(Met) -> AMP + L-Methionyl-tRNA (Met) + Diphosphate in the cytosol. Methionyl-tRNA synthetase (EC 6.1.1.10), encoded by metG [CD630_35400].
- 10-Formyltetrahydrofolate + L-Methionyl-tRNA (Met) -> N-Formylmethionyl-tRNA + H+ + 5,6,7,8-Tetrahydrofolate in the cytosol. Methionyl-tRNA formyltransferase (EC 2.1.2.9), encoded by fmt [CD630_25840].
- N-Acetyl-D-glucosamine [extracellular space] + Phosphoenolpyruvate [cytosol] -> N-Acetyl-D-glucosamine 6-phosphate [cytosol] + Pyruvate [cytosol]. N-Acetyl-D-glucosamine transport via PEP:Pyr PTS, encoded by bglF5 [CD630_31370].
- Cellobiose [extracellular space] + Phosphoenolpyruvate [cytosol] -> 6-Phospho-beta-D-glucosyl-(1,4)-D-glucose [cytosol] + Pyruvate [cytosol]. Cellobiose transport via PEPPyr PTS, encoded by ptsI [CD630_27550] and licB [CD630_36480] and licA [CD630_36470].
- 6-Phospho-beta-D-glucosyl-(1,4)-D-glucose + H2O -> D-Glucose 6-phosphate + D-Glucose in the cytosol. 6-phospho-beta-glucosidase, encoded by bglA7 [CD630_31360].
- ATP [cytosol] + H2O [cytosol] + Molybdate [extracellular space] -> ADP [cytosol] + H+ [cytosol] + Molybdate [cytosol] + Phosphate [cytosol]. Molybdate transport via ABC system (EC 3.6.3.29), encoded by modB [CD630_08700] and CD630_08680.
- 2,3-Dihydrodipicolinate + NAD+ -> Dipicolinate + H+ + NADH in the cytosol. Dipicolinate synthase (EC 1.3.1), encoded by spoVFB [CD630_29670].
- R Acetoin [extracellular space] + ATP [cytosol] + H2O [cytosol] -> R Acetoin [cytosol] + ADP [cytosol] + H+ [cytosol] + Phosphate [cytosol]. Acetoin transport via ABC system, encoded by CD630_19470.
- D-Aspartate -> L-Aspartate in the cytosol. Aspartate racemase (EC 5.1.1.13), encoded by CD630_22540.
- L-Aspartate + ATP + TRNA(Asp) -> AMP + L-Aspartyl-tRNA(Asp) + Diphosphate in the cytosol. Aspartyl-tRNA synthetase (EC 6.1.1.12, 6.1.1.23), encoded by aspS [CD630_27390].
- 1,6-anhydrous-N-Acetylmuramate + ATP + H2O -> N-acetylmuramate 6-phosphate + ADP + H+ in the cytosol. 1,6-anhydrous-N-Acetylmuramate kinase, encoded by anmK [CD630_30510].
- N-acetylmuramate 6-phosphate + H2O -> N-Acetyl-D-glucosamine 6-phosphate + D-Lactate in the cytosol. N-acetylmuramate 6-phosphate hydrolase (EC 4.2.1.126), encoded by murQ [CD630_30460].
- GTP + H+ + Molybdenum cofactor -> Molybdopterin guanine dinucleotide + Diphosphate in the cytosol. Molybdopterin guanine dinucleotide synthase, encoded by mobA [CD630_17090].
- N,N'-diacetylchitobiose + H2O -> Acetate + N-Acetyl-D-glucosamine in the cytosol. CHTBSH, encoded by CD630_30880.
- 2-Oxoglutarate + L-Leucine -> 4-Methyl-2-oxopentanoate + L-Glutamate in the cytosol. Leucine transaminase (EC 2.6.1.42, 2.6.1.6, 2.6.1.67), encoded by pabC [CD630_14470].
- D-Glucosamine [extracellular space] + Phosphoenolpyruvate [cytosol] -> D-Glucosamine 6-phosphate [cytosol] + Pyruvate [cytosol]. D-glucosamine transport via PEP:Pyr PTS, encoded by CD630_04690 or bglF1 [CD630_08160] or bglF2 [CD630_30970].
- N-Acetyl-D-galactosamine [extracellular space] + Phosphoenolpyruvate [cytosol] -> N Acetyl D galactosamine 6 phosphate C8H16NO9P [cytosol] + Pyruvate [cytosol]. ACGALpts_1, no gene assigned.
- N Acetyl D galactosamine 6 phosphate C8H16NO9P -> D-Tagatose 6-phosphate in the cytosol. Galactosamine-6-phosphate isomerase, no gene assigned.
- Phosphoenolpyruvate [cytosol] + Salicin [extracellular space] -> Pyruvate [cytosol] + Salicin 6-phosphate [cytosol]. Salicin transport via PEP:Pyr PTS, encoded by ptsG-A [CD630_26660] and ptsI [CD630_27550].
- H2O + Salicin 6-phosphate -> 2 Hydroxymethyl phenol + D-Glucose 6-phosphate in the cytosol. Salicin 6 phosphate glucohydrolase (EC 3.2.1.86), encoded by celF [CD630_28820] and bglA7 [CD630_31360].
- 2 Hydroxymethyl phenol [extracellular space] + H+ [extracellular space] <-> 2 Hydroxymethyl phenol [cytosol] + H+ [cytosol]. 2  hydroxymethyl phenol transport inout via proton symport, no gene assigned.
- Arbutin [extracellular space] + Phosphoenolpyruvate [cytosol] -> Arbutin 6-phosphate [cytosol] + Pyruvate [cytosol]. Arbutin transport via PEPPyr PTS, encoded by ptsG-A [CD630_26660] and ptsI [CD630_27550].
- Arbutin 6-phosphate + H2O -> D-Glucose 6-phosphate + Hydroquinone in the cytosol. Arbutin 6-phosphate glucohydrolase (EC 3.2.1.86), encoded by celF [CD630_28820] and bglA7 [CD630_31360].
- H+ [extracellular space] + Hydroquinone [extracellular space] <-> H+ [cytosol] + Hydroquinone [cytosol]. Hydroquinone transport inout via proton symport, no gene assigned.
- ATP + L-Cysteine + TRNA(Cys) -> AMP + L-Cysteinyl-tRNA(Cys) + Diphosphate in the cytosol. Cysteinyl-tRNA synthetase (EC 6.1.1.16, 6.1.1.15), encoded by cysS [CD630_00520].
- Acetyl-CoA + L-Serine -> O-Acetyl-L-serine + CoA in the cytosol. Serine O-acetyltransferase (EC 2.3.1.30), encoded by cysE [CD630_15950].
- O-Acetyl-L-serine + Hydrogen sulfide -> Acetate + L-Cysteine + H+ in the cytosol. Cysteine synthase (EC 2.5.1.47, 2.5.1.65), encoded by cysK [CD630_15940].
- Acetyl-CoA + Maltose -> Acetyl-maltose + CoA in the cytosol. Maltose O-acetyltransferase (EC 2.3.1.79), encoded by maa [CD630_08720].
- CO2 + CoA + Ferredoxin (reduced form 4:2) + H+ + Methylcorrinoid iron sulfur protein -> Acetyl-CoA + Corrinoid Iron sulfur protein + Ferredoxin (oxidized form 4:2) + H2O in the cytosol. CODH/Acetyl-CoA synthase (Wood-Ljundahl), encoded by CD630_07300.
- Ferredoxin (oxidized form 4:2) + H+ + 5,10-Methylenetetrahydrofolate + 2 NADH -> 5-Methyltetrahydrofolate + Ferredoxin (reduced form 4:2) + 2 NAD+ in the cytosol. 5,10-methylenetetrahydrofolate reductase (Ferredoxin) Electron bifurcating, encoded by CD630_07210.

Genes: serS1, proS, proS1, gltX, glnS, cysS, thrS, alaS, tyrS, asnC, glyS, glyQ, leuS, fmt, trpS, aspS, valS, metG, pheS, glgA, glgP, proC, proC1, cysE, sodA, ade, CD630_21150, glgB, mraY, rkpK, murQ, CD630_31470, CD630_09270, CD630_35270, CD630_35300, bglA7, msrAB, maa, bglF5, ptsI, licB, licA, CD630_07300, cysK, modB, CD630_08680, CD630_07210, spoVFB, CD630_19470, CD630_22540, anmK, mobA, CD630_30880, pabC, CD630_04690, bglF1, bglF2, ptsG-A, celF